Regulator: DDRGK1 (DDRGK domain containing 1)
Species: Homo sapiens
Database: CollecTRI2
Regulator class: candidate transcription cofactor
Content: signed links from curated resources and from text mining of abstracts (ExTRI2); counts in brackets are statements of an increase or a decrease

Activated targets (11):
- CTSD (cathepsin D): ExTRI2; PMID 33879777
- KLF1 (KLF transcription factor 1): ExTRI2; PMID 26544067
- SAA2 (serum amyloid A2): GOA; PMID 23675531
- COL2A1 (collagen type II alpha 1 chain): ExTRI2; PMID 28263186
- CYB5R3 (cytochrome b5 reductase 3): ExTRI2; PMID 36543799
- CCND1 (cyclin D1): GOA; PMID 23675531
- CX3CL1 (C-X3-C motif chemokine ligand 1): GOA; PMID 23675531
- ERN1 (endoplasmic reticulum to nucleus signaling 1): ExTRI2; PMID 28128204, 37781516
- MMP9 (matrix metallopeptidase 9): GOA; PMID 23675531
- GATA1 (GATA binding protein 1): ExTRI2; PMID 26544067
- SOX9 (SRY-box transcription factor 9): ExTRI2; PMID 28263186

Repressed targets (4):
- SMAD3 (SMAD family member 3): ExTRI2; PMID 34307359
- EIF2AK3 (eukaryotic translation initiation factor 2 alpha kinase 3): ExTRI2; PMID 30842412
- NFKBIA (NFKB inhibitor alpha): GOA; PMID 23675531
- NFE2L2 (NFE2 like bZIP transcription factor 2): ExTRI2; PMID 33219317

Targets with no sign in the literature, given a positive sign by the database's default rules (1):
- RPL26 (ribosomal protein L26): ExTRI2; PMID 32160526
